Reaction: ATP + L-Glutamate + 3-Aminoisobutanoate <-> ADP + Phosphate + L-gamma-Glutamyl-3-aminoisobutanoate (SABIO-RK)

Escherichia coli: glutamate---cysteine ligase (EC 6.3.2.2), gshA (P0A6W9), gshA (Q8X900), gshA (P0A6X0). Source: Escherichia coli gamma-Glutamylcysteine Synthetase (PMID 11675389).
  - ATP + L-Glutamate + 3-Aminoisobutanoate => Phosphate + ADP + L-gamma-Glutamyl-3-aminoisobutanoate; cofactor Mn2+; recombinant; pH 8.2, 37 °C; Km(3-Aminoisobutanoate) 0.0061 ± 0.0008 M, concentration(ATP) 0.01 M, concentration(Mn2+) 0.01 M, concentration(L-Glutamate) 0.025 M, Vmax 21.39 ± 2.222 mol s^-1 g^-1
Escherichia coli: glutamate---cysteine ligase (EC 6.3.2.2), gshA (Q8X900), gshA (P0A6W9), gshA (P0A6X0). Source: Escherichia coli gamma-Glutamylcysteine Synthetase (PMID 11675389).
  - L-Glutamate + ATP + 3-Aminoisobutanoate => Phosphate + L-gamma-Glutamyl-3-aminoisobutanoate + ADP; cofactor Mg2+; recombinant; pH 8.2, 37 °C; Vmax 21.67 ± 0.5556 mol s^-1 g^-1, concentration(ATP) 0.01 M, concentration(L-Glutamate) 0.025 M, Km(3-Aminoisobutanoate) 0.0299 ± 0.0023 M, concentration(Mg2+) 0.025 M